Pathway: (R)-pantothenate biosynthesis
Organism: Shewanella frigidimarina (strain NCIMB 400)

Class: Cofactor biosynthesis

Sub-pathway: (R)-pantoate from 3-methyl-2-oxobutanoate
Step 1 of 2: 3-methyl-2-oxobutanoate hydroxymethyltransferase, gene panB (Sfri_3280), UniProt Q07XZ8, EC 2.1.2.11
  (6R)-5,10-methylene-5,6,7,8-tetrahydrofolate + 3-methyl-2-oxobutanoate + H2O = 2-dehydropantoate + (6S)-5,6,7,8-tetrahydrofolate [RHEA:11824]
  Cofactors: Mg(2+)
  Location: Cytoplasm
  Function: Catalyzes the reversible reaction in which hydroxymethyl group from 5,10-methylenetetrahydrofolate is transferred onto alpha-ketoisovalerate to form ketopantoate.
  Evidence for the pathway: by sequence model

Sub-pathway: (R)-pantothenate from (R)-pantoate and beta-alanine
Step 1 of 1: Pantothenate synthetase, gene panC (Sfri_3281), UniProt Q07XZ7, EC 6.3.2.1
  (R)-pantoate + beta-alanine + ATP = (R)-pantothenate + AMP + diphosphate + H(+) [RHEA:10912]
  Location: Cytoplasm
  Function: Catalyzes the condensation of pantoate with beta-alanine in an ATP-dependent reaction via a pantoyl-adenylate intermediate.
  Evidence for the pathway: by sequence model
